(Hydroxymethylphenyl)succinyl-CoA (cpd06711) in ModelSEED biochemistry

formula C32H41N7O20P3S, charge -5, mass 969.0; SMILES CC(C)(COP(=O)([O-])OP(=O)([O-])OC[C@H]1O[C@@H](n2cnc3c(N)ncnc32)[C@H](O)[C@@H]1OP(=O)([O-])[O-])[C@@H](O)C(=O)NCCC(=O)NCCSC(=O)[C@@H](CC(=O)[O-])[C@@H](O)c1ccccc1; InChIKey DVSQFPLMOLPRDU-WCROGVKBSA-I

Synonyms: (2S)-2-[(R)-hydroxybenzyl]succinyl-CoA; (2S)-2-[(R)-alpha-hydroxybenzyl]succinyl-CoA; (2S)-[(R)-hydroxy(phenyl)methyl]succinyl-CoA; (S,R)-[hydroxy(phenyl)methyl]succinyl-CoA; 2-carboxymethyl-3-hydroxyphenylpropanoyl-CoA; 2-carboxymethyl-3-hydroxyphenylpropionyl-CoA

KEGG C09819; MetaCyc CARBOXYMETHYL-HYDROXYPHENYLPROPCOA; BiGG hmpscoa

Formed in:
- H2O + E-Phenylitaconyl-CoA <=> (Hydroxymethylphenyl)succinyl-CoA (rxn03878, EC 4.2.1.-)
Consumed in:
- NAD + (Hydroxymethylphenyl)succinyl-CoA <=> NADH + H+ + Benzoylsuccinyl-CoA (rxn03860, EC 1.1.1.35)
- (Hydroxymethylphenyl)succinyl-CoA + Acceptor <=> Benzoylsuccinyl-CoA + Donor-H2 (rxn25328)